NAF1
Organism: Homo sapiens
Identifier: Q96HR8
Protein name: H/ACA ribonucleoprotein complex non-core subunit NAF1

Regulation collected from pathway and interaction resources:
- AR (Androgen receptor) regulates transcription of NAF1 [HTRIdb; PMID 20610535]
- FOXP3 (Forkhead box protein P3) regulates transcription of NAF1 [HTRIdb; PMID 20554955]
- NFKB1 complex induces transcription of NAF1 [ExTRI, NTNU.Curated; PMID 15722553]
- NFKB1+NFKB2 complex induces transcription of NAF1 [ExTRI, NTNU.Curated; PMID 15722553]
- NFKB1+REL complex induces transcription of NAF1 [ExTRI, NTNU.Curated; PMID 15722553]
- NFKB1+RELA complex induces transcription of NAF1 [ExTRI, NTNU.Curated; PMID 15722553]
- NFKB1+RELB complex induces transcription of NAF1 [ExTRI, NTNU.Curated; PMID 15722553]
- NFKB2 complex induces transcription of NAF1 [ExTRI, NTNU.Curated; PMID 15722553]
- NFKB2+REL complex induces transcription of NAF1 [ExTRI, NTNU.Curated; PMID 15722553]
- NFKB2+RELA complex induces transcription of NAF1 [ExTRI, NTNU.Curated; PMID 15722553]
- NFKB2+RELB complex induces transcription of NAF1 [ExTRI, NTNU.Curated; PMID 15722553]
- REL complex induces transcription of NAF1 [ExTRI, NTNU.Curated; PMID 15722553]
- RELA complex induces transcription of NAF1 [ExTRI, NTNU.Curated; PMID 15722553]
- RELA (Transcription factor p65) induces transcription of NAF1 [ExTRI, NTNU.Curated; PMID 15722553]
- RELA+RELB complex induces transcription of NAF1 [ExTRI, NTNU.Curated; PMID 15722553]
- RELB complex induces transcription of NAF1 [ExTRI, NTNU.Curated; PMID 15722553]
- REL+RELA complex induces transcription of NAF1 [ExTRI, NTNU.Curated; PMID 15722553]
- REL+RELB complex induces transcription of NAF1 [ExTRI, NTNU.Curated; PMID 15722553]
- Binding partners, no direction known: DKC1 [HINT, IntAct; PMID 16601202, 19179534, 26496610, 33961781, 35271311, 16618814]; SNX33 [HINT, HuRI, IntAct; PMID 26496610, 32296183]

Intercellular roles and location: intracellular